Pathway: L-histidine degradation into L-glutamate
Organism: Verminephrobacter eiseniae (strain EF01-2)

Class: Amino-acid degradation

Sub-pathway: N-formimidoyl-L-glutamate from L-histidine
Step 3 of 3: Imidazolonepropionase, gene hutI (Veis_3648), UniProt A1WP07, EC 3.5.2.7
  4-imidazolone-5-propanoate + H2O = N-formimidoyl-L-glutamate [RHEA:23660]
  Cofactors: Zn(2+), Fe(3+)
  Location: Cytoplasm
  Function: Catalyzes the hydrolytic cleavage of the carbon-nitrogen bond in imidazolone-5-propanoate to yield N-formimidoyl-L-glutamate. It is the third step in the universal histidine degradation pathway.
  Evidence for the pathway: by sequence model
